Class: enzyme

Ligands:
K11777 (inhibitor, inhibition; pKi 8.7; human; PMID 33787221)
LHVS (inhibitor, inhibition, selective; pIC50 9.0; human; PMID 17535802)
LY3000328 (inhibitor, inhibition; pIC50 8.8; mouse; PMID 25313327)
LY3000328 (inhibitor, inhibition; pIC50 8.1; human; PMID 25313327)
VBY-825 (inhibitor, inhibition; pKi 9.1; rat; PMID 20447439)
VBY-825 (inhibitor, inhibition; pKi 9.9; human; PMID 20447439)
VBY-825 (inhibitor, inhibition; pKi 10.4; mouse; PMID 20447439)
compound (R)-26 [PMID: 22686657] (inhibitor, inhibition; pKi 9.3; human; PMID 22686657)
compound 4d [PMID: 38746883] (inhibitor, inhibition; pIC50 9.1; human; PMID 38746883)
odanacatib (inhibitor, inhibition; pIC50 7.2; human; PMID 18226527)
petesicatib (inhibitor, inhibition; pIC50 9.5; mouse; PMID 28584258)
petesicatib (inhibitor, inhibition, selective; pIC50 10.0; human; PMID 28584258)

Target: cathepsin S
Family: C1: Papain
Genes: human CTSS; mouse Ctss; rat Ctss